Annexin A3, a Calcium-Dependent Phospholipid-Binding Protein: Implication in Cancer
Annexin A3, a Calcium-Dependent Phospholipid-Binding Protein: Implication in Cancer. Liu Yang, et al. Front Mol Biosci. 2021;8:716415. PMC8329414, F2

Overview of the signal transduction network of ANXA3 in tumors. ANXA3 promotes tumorigenesis via: (1) activating NFkB pathway leading to increased EMT; (2) inhibiting PKCδ/p38 pathway leading to decreased apoptosis and increased autophagy; (3) activating JNK/survivin and Raf/ERK/c-myc pathways leading to increased proliferation; (4) activating PI3K/Akt/mTOR pathway leading to increased EMT and decreased apoptosis; and (5) activating HIF-1α/Notch pathway leading to increased proliferation and decreased apoptosis. p38, p38 mitogen-activated protein kinases; PARP, Poly (ADP-ribose) polymerase; bax, Bcl-2-associated X protein; bcl-2, B-cell lymphoma 2; IκBα, nuclear factor of kappa light polypeptide gene enhancer in B-cells inhibitor, alpha; NF-κB, nuclear factor kappa-light-chain-enhancer of activated B cells; HIF-1α, Hypoxia-inducible factor 1-alpha; EMT, Epithelial-Mesenchymal Transition; TNF, Tumor necrosis factor.

Possible Homo sapiens genes, matched automatically to the figure's text: ANXA3, TNF, BAX, MTOR
